Pathway: riboflavin biosynthesis
Organism: Laribacter hongkongensis (strain HLHK9)

Class: Cofactor biosynthesis

Sub-pathway: riboflavin from 2-hydroxy-3-oxobutyl phosphate and 5-amino-6-(D-ribitylamino)uracil
Step 1 of 2: 6,7-dimethyl-8-ribityllumazine synthase, gene ribH (LHK_02389), UniProt C1DB32, EC 2.5.1.78
  (2S)-2-hydroxy-3-oxobutyl phosphate + 5-amino-6-(D-ribitylamino)uracil = 6,7-dimethyl-8-(1-D-ribityl)lumazine + phosphate + 2 H2O + H(+) [RHEA:26152]
  Evidence for the pathway: by sequence model
